SMK_box_riboswitch regulon
Lactobacillus sakei subsp. sakei 23K, RegPrecise 3

Biological process: Methionine metabolism
Effector: S-adenosylmethionine
Regulator family: RF01767
Regulog: SMK_box_riboswitch - Lactobacillaceae
Regulator type: RNA regulatory element
Size: 1 genes in 1 operons
Method: comparative genomics reconstruction; positions are relative to the first gene's start codon

Regulated operons:
Operon metK
  Element: AGAGTTATAAGAAGT... at -82 (score 68.9)
  metK (LSA0468): S-adenosylmethionine synthetase (EC 2.5.1.6)
